MNT2 (SGD:S000003226)
Organism: Saccharomyces cerevisiae S288C
Type: Gene Ontology causal activity model

Annotated activities:
- MNT2 has alpha-1,3-mannosyltransferase activity [PMID 10521541]
- MNT2 acts in protein O-linked glycosylation [PMID 10521541]
Other statements:
- MNT2 (located in Golgi apparatus) [PMID 10521541]
- MNT2 (located in cell periphery) [PMID 26928762]
- MNT2 (located in fungal-type vacuole membrane) [PMID 26928762]